Reaction: O2 + 2,2',3-Trihydroxydiphenylether <-> 2-Hydroxy-6-oxo-6-(2-hydroxyphenoxy)-hexa-2,4-dienoate (SABIO-RK)